Signaling networks activating the canonical RAF-MEK-ERK signaling pathway and that have been involved in SCLC metastasis (see text)
Is the canonical RAF-MEK-ERK signaling pathway a therapeutic target in SCLC?. Sandra Cristea, et al. J Thorac Oncol. ;11(8):1233-1241. PMC5391975, Figure 3

Possible Homo sapiens genes, matched automatically to the figure's text: CXCL12, HGF, FGF2, CXCR4
